Abscisic aldehyde (cpd09441) in ModelSEED biochemistry

formula C15H20O3, charge 0, mass 248.0; SMILES CC1=CC(=O)CC(C)(C)[C@@]1(O)/C=C/C(C)=C\C=O; InChIKey RIKWDZWVHUIUAM-KICRZJJPSA-N

Synonyms: (+)-cis-ABA aldehyde; (+)-cis-abscisic acid aldehyde; (+)-cis-abscisic aldehyde; (2Z,4E)-5-[(1S)-1-hydroxy-2,6,6-trimethyl-4-oxocyclohex-2-en-1-yl]-3-methylpenta-2,4-dienal; 2-cis-(+)-abscisic aldehyde

KEGG C13455; MetaCyc CPD-692; ChEBI 31157

Formed in:
- NAD + Xanthoxin <=> NADH + H+ + Abscisic aldehyde (rxn04763, EC 1.1.1.288)
- Abscisic alcohol => 2 H+ + Abscisic aldehyde (rxn04767)
- CPD1F-92 <=> 2 H+ + Abscisic aldehyde (rxn28332)
- Xanthoxin <=> 2 H+ + Abscisic aldehyde (rxn30881)
- NAD + CPD1F-92 <=> NADH + H+ + Abscisic aldehyde (rxn39096, EC 1.1.1.288-)
- O2 + Abscisic alcohol + Reduced flavin <=> 2 H2O + H+ + Abscisic aldehyde + Flavin (rxn48446)
Consumed in:
- H2O + O2 + Abscisic aldehyde => H2O2 + H+ + (-)-ABA (rxn04766, EC 1.2.3.14)
- Abscisic aldehyde + Donor-H2 <=> Abscisic alcohol + Acceptor (rxn26764, EC 1.1.1.-)
- O2 + Abscisic aldehyde => H2O2 + (-)-ABA (rxn30564, EC 1.2.3.14-)
- O2 + Abscisic aldehyde + Reduced flavin <=> H2O + 2 H+ + (-)-ABA + Flavin (rxn44508)